Organism: Homo sapiens
Source: Exocarta, tissue

Members (5):
ACTB, CD63, CD81, CD9, GPA33

Category: Faeces